MNXR183928: reaction in the MetaNetX namespace

Reaction: hexadecanoyl-CoA + ACYL-SN-GLYCEROL-3P = CoA + 1-acyl-2-hexadecanoyl-sn-glycero-3-phosphate
Not balanced or not checked.
Compounds:
- hexadecanoyl-CoA (MNXM1106160; chebi:57379), C37H62N7O17P3S, charge -4, SMILES CCCCCCCCCCCCCCCC(=O)SCCNC(=O)CCNC(=O)[C@H](O)C(C)(C)COP(=O)([O-])OP(=O)([O-])OC[C@H]1O[C@@H](N2C=NC3=C2N=CN=C3N)[C@H](O)[C@@H]1OP(=O)([O-])[O-]
- ACYL-SN-GLYCEROL-3P (MNXM491067; seedM:cpd22235), C4H6O7P*, charge -2, SMILES [*]C(=O)OC[C@@H](O)COP(=O)([O-])[O-]
- CoA (MNXM727276; chebi:57287), C21H32N7O16P3S, charge -4, SMILES CC(C)(COP(=O)([O-])OP(=O)([O-])OC[C@H]1O[C@@H](N2C=NC3=C2N=CN=C3N)[C@H](O)[C@@H]1OP(=O)([O-])[O-])[C@@H](O)C(=O)NCCC(=O)NCCS
- 1-acyl-2-hexadecanoyl-sn-glycero-3-phosphate (MNXM97180; chebi:64862), C20H36O8P*, charge -2, SMILES [*]C(=O)OC[C@H](COP(=O)([O-])[O-])OC(=O)CCCCCCCCCCCCCCC

The same reaction in each source database:
- ModelSEED rxn41238: Palmitoyl-CoA + ACYL-SN-GLYCEROL-3P = CoA + 2-Palmitoyl-L-Phosphatidate
